Category: NBPF members
Organism: Homo sapiens
Source: HGNC, mainclass

Members (16):
- NBPF1, NBPF10, NBPF11, NBPF12, NBPF14, NBPF15, NBPF19, NBPF20, NBPF26, NBPF3, NBPF4, NBPF5P, NBPF6, NBPF7P, NBPF8, NBPF9